MNXR193209: reaction in the MetaNetX namespace

Reaction: flavokermesic acid anthrone (MNXM1132368) + O2 (MNXM735438) = flavokermesate (MNXM127189) + H2O (WATER)
Mass and charge balanced.
EC numbers: 1.13.12

The same reaction in each source database:
- MetaCyc RXN-21543: flavokermesic acid anthrone + dioxygen => flavokermesate + H2O
